SynGO synapse annotation of Sst
Organism: Rattus norvegicus
Type: Gene Ontology causal activity model
Rationale: Figure 6: Immunoelectron microscopy localises the SST immunoreaction product on dense-core vesicles (marked by small arrowhead). The synaptic membrane is marked by large arrows. The paper mentions that the antibody against SST was from M. Sofroniew. Immunonuclear Corporation. It mentions that antibody specificity tests were described in PMID: 2413388, however, the paper fails to show any data on it. Given that the paper was published in 1986, it is difficult to find any additional information.. Experimental description: Adult male albino rats of the inbred Fischer or Sprague-Dawley strains were used. The paper fails to mention the above information, however, it links the methods used to a previously published paper (PMID: 2413388)
Gene products: Sst

Annotated activities:
1. activity of Sst [electron microscopy, immunodetection assay: PMID 2422591]
   occurs in: neuronal dense core vesicle (part of hypothalamus) [PMID 2422591]